Automatic matches of the figure's words to Homo sapiens gene names (unchecked): ATM, PIAS1, PIAS4, ATR, FANCL, RNF4, UBE2T, FANCD2, FANCI, USP1, SENP6

Caption: Diagram of the main posttranslational modification events involved in the activation of response to ICLs. Once the ICL is detected it triggers the ATR/Chk1 pathway leading to the phosphorylation of several components of the FA core complex. ATR and potentially other kinases phosphorylate FANCI and FANCD2 (1) priming the complex for its monoubiquitination. These phosphorylation events lead then to the monoubiquitination of the FANCD2/FANCI complex by FANCL/UBE2T (2), which promotes its recruitment onto chromatin and the action of the effector proteins. On the other hand, the dosage of the FANCD2/FANCI complex on chromatin can be regulated through SUMOylation-dependent polyubiquitination mediated by PIAS1/4, UBC9 and RNF4 (3, 4). Finally, these events can be reversed by the action of a hypothetical deubiquitinase (5), SENP6 (6), the deubiquitinating enzyme USP1/UAF1 complex (7) as well as putative phosphatases (8) still unidentified
Paper: Cellular response to DNA interstrand crosslinks: the Fanconi anemia pathway. David Lopez-Martinez, et al. Cell Mol Life Sci. 2016;73:3097-3114. PMC4951507, Fig. 3
Pathway figure: Main posttranslational modification events involved in the activation of response to ICLs
